SOD1 (Homo sapiens): relations recorded in PathBank
These relations were computed from reaction records, so a cited paper may support only one of the underlying steps.

SOD1 catalyses a step that follows the step catalysed by ALDH1B1; ALDH2; CA1; DLD; HADH; HADHA; HADHB; HSD17B10; HSD17B3; MDH1; MDH2; ME1.
SOD1 catalyses a step that precedes the step catalysed by GPX1 [PMID 807573, 1904126, 2853161, 3457020, 3532102, 5389100 and 12 more].